RHEA:21036: acetyl-CoA C-acetyltransferase

Enzyme classification: EC 2.3.1.9, acetyl-CoA C-acetyltransferase
Equation: 2 acetyl-CoA = acetoacetyl-CoA + CoA
Left side:
- 2 x acetyl-CoA [acetyl-CoA(4−)]: CHEBI:57288; formula C23H34N7O17P3S, charge -4; SMILES CC(=O)SCCNC(=O)CCNC(=O)[C@H](O)C(C)(C)COP(=O)([O-])OP(=O)([O-])OC[C@H]1O[C@@H](n2cnc3c(N)ncnc32)[C@H](O)[C@@H]1OP(=O)([O-])[O-]
Right side:
- acetoacetyl-CoA [acetoacetyl-CoA(4−)]: CHEBI:57286; formula C25H36N7O18P3S, charge -4; SMILES CC(=O)CC(=O)SCCNC(=O)CCNC(=O)[C@H](O)C(C)(C)COP(=O)([O-])OP(=O)([O-])OC[C@H]1O[C@@H](n2cnc3c(N)ncnc32)[C@H](O)[C@@H]1OP(=O)([O-])[O-]
- CoA [coenzyme A(4−)]: CHEBI:57287; formula C21H32N7O16P3S, charge -4; SMILES CC(C)(COP(=O)([O-])OP(=O)([O-])OC[C@H]1O[C@@H](n2cnc3c(N)ncnc32)[C@H](O)[C@@H]1OP(=O)([O-])[O-])[C@@H](O)C(=O)NCCC(=O)NCCS
Reaction SMILES (left to right): CC(=O)SCCNC(=O)CCNC(=O)[C@H](O)C(C)(C)COP(=O)([O-])OP(=O)([O-])OC[C@H]1O[C@@H](N2C=NC3=C2N=CN=C3N)[C@H](O)[C@@H]1OP(=O)([O-])[O-].CC(=O)SCCNC(=O)CCNC(=O)[C@H](O)C(C)(C)COP(=O)([O-])OP(=O)([O-])OC[C@H]1O[C@@H](N2C=NC3=C2N=CN=C3N)[C@H](O)[C@@H]1OP(=O)([O-])[O-]>>CC(=O)CC(=O)SCCNC(=O)CCNC(=O)[C@H](O)C(C)(C)COP(=O)([O-])OP(=O)([O-])OC[C@H]1O[C@@H](N2C=NC3=C2N=CN=C3N)[C@H](O)[C@@H]1OP(=O)([O-])[O-].CC(C)(COP(=O)([O-])OP(=O)([O-])OC[C@H]1O[C@@H](N2C=NC3=C2N=CN=C3N)[C@H](O)[C@@H]1OP(=O)([O-])[O-])[C@@H](O)C(=O)NCCC(=O)NCCS
Status: approved, chemically balanced.
Gene Ontology function: GO:0003985 acetyl-CoA C-acetyltransferase activity
Cross-references: Reactome R-HSA-73916.5; Reactome R-HSA-8848215.5; Reactome R-HSA-74181.4; EcoCyc ACETYL-COA-ACETYLTRANSFER-RXN; MetaCyc ACETYL-COA-ACETYLTRANSFER-RXN; KEGG R00238
Specific form of: a short-chain fatty acyl-CoA + acetyl-CoA = a short-chain 3-oxoacyl-CoA + CoA (RHEA:78907)

Enzymes curated in Swiss-Prot (78 proteins, 58 organisms):
- Arabidopsis thaliana (Mouse-ear cress): ACCT2, Acetyl-CoA acetyltransferase 2 (Q8S4Y1; physiological direction left-to-right; experimental; PMID:22332816); ACCT1, Acetyl-CoA acetyltransferase 1 (Q9FIK7; physiological direction left-to-right; experimental; PMID:22332816)
- Aspergillus fumigatus (strain ATCC MYA-4609 / CBS 101355 / FGSC A1100 / Af293) (Neosartorya fumigata): erg10B, Acetyl-CoA acetyltransferase erg10B, cytosolic (Q4WCL5; physiological direction left-to-right; experimental); erg10A, Acetyl-CoA acetyltransferase erg10A, mitochondrial (Q4WLA8; physiological direction left-to-right and right-to-left; experimental; PMID:32005728)
- Aspergillus fumigatus (strain CBS 144.89 / FGSC A1163 / CEA10) (Neosartorya fumigata): erg10A, Acetyl-CoA acetyltransferase erg10A, mitochondrial (B0XMC1; physiological direction left-to-right; experimental; PMID:32005728); erg10B, Acetyl-CoA acetyltransferase erg10B, cytosolic (B0YA65; physiological direction left-to-right; experimental)
- Clostridium acetobutylicum (strain ATCC 824 / DSM 792 / JCM 1419 / IAM 19013 / LMG 5710 / NBRC 13948 / NRRL B-527 / VKM B-1787 / 2291 / W): thlA, Acetyl-CoA acetyltransferase (P45359; experimental; PMID:1685080, PMID:26391388)
- Cupriavidus necator (strain ATCC 17699 / DSM 428 / KCTC 22496 / NCIMB 10442 / H16 / Stanier 337) (Ralstonia eutropha): phaA, Acetyl-CoA acetyltransferase (P14611; experimental; PMID:25152395, PMID:4198758); bktB, Beta-ketothiolase BktB (Q0KBP1; experimental; PMID:9555876)
- Homo sapiens (Human): ACAA1, 3-ketoacyl-CoA thiolase, peroxisomal (P09110; physiological direction right-to-left; by similarity); ACAT1, Acetyl-CoA acetyltransferase, mitochondrial (P24752; physiological direction left-to-right and right-to-left; experimental; PMID:1715688, PMID:17371050, PMID:7728148, PMID:9744475); ACAA2, 3-ketoacyl-CoA thiolase, mitochondrial (P42765; physiological direction left-to-right and right-to-left; experimental; PMID:25478839); ACAT2, Acetyl-CoA acetyltransferase, cytosolic (Q9BWD1; physiological direction right-to-left; experimental; PMID:7911016)
- Methanothermococcus thermolithotrophicus (Methanococcus thermolithotrophicus): Acetyl-CoA acetyltransferase (A0A384E138; physiological direction left-to-right; experimental; PMID:29531083)
- Rattus norvegicus (Rat): Acaa1b, 3-ketoacyl-CoA thiolase B, peroxisomal (P07871; physiological direction right-to-left; experimental; PMID:10064897); Acaa2, 3-ketoacyl-CoA thiolase, mitochondrial (P13437; physiological direction left-to-right and right-to-left; experimental; PMID:16476568); Acat1, Acetyl-CoA acetyltransferase, mitochondrial (P17764; physiological direction left-to-right and right-to-left; by sequence model); Acaa1a, 3-ketoacyl-CoA thiolase A, peroxisomal (P21775; physiological direction right-to-left; experimental; PMID:9325339); Acat2, Acetyl-CoA acetyltransferase, cytosolic (Q5XI22; physiological direction right-to-left; by sequence model)
- Saccharomyces cerevisiae (strain ATCC 204508 / S288c) (Baker's yeast): ERG10, Acetyl-CoA acetyltransferase (P41338; physiological direction left-to-right; experimental; PMID:5571829, PMID:7989303)
- Saccharomyces pastorianus (strain ATCC 76670 / Carlsberg bottom yeast no.2 / CBS 1503 / CLIB 180 / NBRC 10610 / NRRL Y-1525) (Saaz-type lager yeast) (Saccharomyces monacensis): ERG10, Acetyl-CoA acetyltransferase (P10551; experimental; PMID:2900076)
- Allochromatium vinosum (strain ATCC 17899 / DSM 180 / NBRC 103801 / NCIMB 10441 / D) (Chromatium vinosum): phaA, Acetyl-CoA acetyltransferase (P45369; by sequence model)
- Bacillus subtilis (strain 168): mmgA, Acetyl-CoA acetyltransferase (P45855; by sequence model)
- Bos taurus (Bovine): ACAT1, Acetyl-CoA acetyltransferase, mitochondrial (Q29RZ0; physiological direction left-to-right and right-to-left; by sequence model); ACAA2, 3-ketoacyl-CoA thiolase, mitochondrial (Q3T0R7; physiological direction left-to-right and right-to-left; by sequence model)
- Candida albicans (strain SC5314 / ATCC MYA-2876) (Yeast): ERG10, Acetyl-CoA acetyltransferase (A0A1D8PH52; physiological direction left-to-right; by similarity)
- Candida tropicalis (Yeast): PACTB, Acetyl-CoA acetyltransferase IB (Q04677; by sequence model); PACTA, Acetyl-CoA acetyltransferase IA (Q12598; by sequence model)
- Chromobacterium violaceum (strain ATCC 12472 / DSM 30191 / JCM 1249 / CCUG 213 / NBRC 12614 / NCIMB 9131 / NCTC 9757 / MK): phaA, Acetyl-CoA acetyltransferase (Q9ZHI1; by sequence model)
- Clostridioides difficile (Peptoclostridium difficile): thi, Acetyl-CoA acetyltransferase (P45362; by similarity)
- Clostridioides difficile (strain 630) (Peptoclostridium difficile): thlA, Acetyl-CoA acetyltransferase (Q18AR0; by similarity)
- Clostridium pasteurianum: thl, Acetyl-CoA acetyltransferase (P81347; by similarity)
- Danio rerio (Zebrafish) (Brachydanio rerio): acat1, Acetyl-CoA acetyltransferase, mitochondrial (Q6AZA0; physiological direction left-to-right and right-to-left; by sequence model)
- Dictyostelium discoideum (Social amoeba): DDB_G0271544, Probable acetyl-CoA acetyltransferase (Q86AD9)
- Drechslerella dactyloides (Nematode-trapping fungus) (Arthrobotrys dactyloides): Dda_8119, Acetyl-CoA acetyltransferase Dda_8119 (A0AAD6NF83; physiological direction left-to-right; by similarity)
- Escherichia coli (strain K12): atoB, Acetyl-CoA acetyltransferase (P76461; by sequence model); yqeF, Probable acetyl-CoA acetyltransferase (Q46939; by sequence model)
- Gibberella zeae (strain ATCC MYA-4620 / CBS 123657 / FGSC 9075 / NRRL 31084 / PH-1) (Wheat head blight fungus) (Fusarium graminearum): FG05087, Acetyl-CoA acetyltransferase FG05087, mitochondrial (I1RMA2; by sequence model); ERG10, Acetyl-CoA acetyltransferase ERG10, cytosolic (I1RY81; curator inference; PMID:30874562)
- Haemophilus influenzae (strain ATCC 51907 / DSM 11121 / KW20 / Rd): atoB, Acetyl-CoA acetyltransferase (P44873; by sequence model)
- Macaca fascicularis (Crab-eating macaque) (Cynomolgus monkey): ACAT1, Acetyl-CoA acetyltransferase, mitochondrial (Q8HXY6; physiological direction left-to-right and right-to-left; by sequence model)
- Methanocaldococcus jannaschii (strain ATCC 43067 / DSM 2661 / JAL-1 / JCM 10045 / NBRC 100440) (Methanococcus jannaschii): MJ1549, Acetyl-CoA acetyltransferase (Q58944; physiological direction left-to-right; by similarity)
- Methanothermobacter thermautotrophicus (strain ATCC 29096 / DSM 1053 / JCM 10044 / NBRC 100330 / Delta H) (Methanobacterium thermoautotrophicum): MTH_793, Acetyl-CoA acetyltransferase (O26884; physiological direction left-to-right; by similarity)
- Mus musculus (Mouse): Acaa2, 3-ketoacyl-CoA thiolase, mitochondrial (Q8BWT1; physiological direction left-to-right and right-to-left; by sequence model); Acat2, Acetyl-CoA acetyltransferase, cytosolic (Q8CAY6; physiological direction right-to-left; by sequence model); Acat1, Acetyl-CoA acetyltransferase, mitochondrial (Q8QZT1; physiological direction left-to-right and right-to-left; by sequence model); Acaa1b, 3-ketoacyl-CoA thiolase B, peroxisomal (Q8VCH0; physiological direction right-to-left; by similarity); Acaa1a, 3-ketoacyl-CoA thiolase A, peroxisomal (Q921H8; physiological direction right-to-left; by similarity)
- Mycobacterium bovis (strain ATCC BAA-935 / AF2122/97): fadA4, Probable acetyl-CoA acetyltransferase (P66927; by sequence model)
- Mycobacterium leprae (strain TN): fadA4, Probable acetyl-CoA acetyltransferase (P46707; by sequence model)
- Mycobacterium tuberculosis (strain ATCC 25618 / H37Rv): fadA4, Probable acetyl-CoA acetyltransferase (P9WG69; by sequence model)
- Mycobacterium tuberculosis (strain CDC 1551 / Oshkosh): fadA4, Probable acetyl-CoA acetyltransferase (P9WG68; by sequence model)
- Mycolicibacterium smegmatis (strain ATCC 700084 / mc(2)155) (Mycobacterium smegmatis): MSMEG_4920, Probable acetyl-CoA acetyltransferase (A0R1Y7; by sequence model)
- Paracoccus denitrificans: phaA, Acetyl-CoA acetyltransferase (P54810; by sequence model)
- Pongo abelii (Sumatran orangutan) (Pongo pygmaeus abelii): ACAA2, 3-ketoacyl-CoA thiolase, mitochondrial (Q5RES5; physiological direction left-to-right and right-to-left; by sequence model)
- Pseudomonas aeruginosa (strain ATCC 15692 / DSM 22644 / CIP 104116 / JCM 14847 / LMG 12228 / 1C / PRS 101 / PAO1): atoB, Acetyl-CoA acetyltransferase (Q9I2A8; by sequence model)
- Rhizobium meliloti (strain 1021) (Ensifer meliloti) (Sinorhizobium meliloti): phaA, Acetyl-CoA acetyltransferase (P50174; by sequence model)
- Schizosaccharomyces pombe (strain 972 / ATCC 24843) (Fission yeast): erg10, Acetyl-CoA acetyltransferase (Q9UQW6; physiological direction left-to-right; by sequence model)
- Shinella zoogloeoides (Crabtreella saccharophila): phaA, Acetyl-CoA acetyltransferase (P07097; by sequence model)
- Staphylococcus aureus (strain COL): SACOL0426, Probable acetyl-CoA acyltransferase (Q5HIU0; by sequence model)
- Staphylococcus aureus (strain MRSA252): SAR0351, Probable acetyl-CoA acyltransferase (Q6GJW4; by sequence model)
- Staphylococcus aureus (strain MSSA476): SAS0330, Probable acetyl-CoA acyltransferase (Q6GCB8; by sequence model)
- Staphylococcus aureus (strain MW2): MW0330, Probable acetyl-CoA acyltransferase (Q8NY95; by sequence model)
- Staphylococcus aureus (strain Mu50 / ATCC 700699): SAV0354, Probable acetyl-CoA acyltransferase (Q99WM3; by sequence model)
- Staphylococcus aureus (strain N315): SA0342, Probable acetyl-CoA acyltransferase (Q7A7L2; by sequence model)
- Staphylococcus aureus (strain NCTC 8325 / PS 47): SAOUHSC_00336, Probable acetyl-CoA acyltransferase (Q2G124; by sequence model)
- Staphylococcus aureus (strain USA300): SAUSA300_0355, Probable acetyl-CoA acyltransferase (Q2FJQ9; by sequence model)
- Staphylococcus aureus (strain bovine RF122 / ET3-1): SAB0304, Probable acetyl-CoA acyltransferase (Q2YVF5; by sequence model)
- Staphylococcus epidermidis (strain ATCC 12228 / FDA PCI 1200): SE_2384, Probable acetyl-CoA acyltransferase (Q8CQN7; by sequence model)
- Staphylococcus epidermidis (strain ATCC 35984 / DSM 28319 / BCRC 17069 / CCUG 31568 / BM 3577 / RP62A): SERP0032, Probable acetyl-CoA acyltransferase (Q5HS07; by sequence model)
- Sus scrofa (Pig): Acetyl-CoA acetyltransferase (P14610; by sequence model)
- Synechocystis sp. (strain ATCC 27184 / PCC 6803 / Kazusa): phaA, Acetyl-CoA acetyltransferase (P73825; by sequence model)
- Syntrophomonas wolfei subsp. wolfei (strain DSM 2245B / Goettingen): Swol_1934, Acetyl-CoA acetyltransferase (Q0AVM3; curator inference; PMID:23468890)
- Thiocystis violacea: phaA, Acetyl-CoA acetyltransferase (P45363; by sequence model)
- Xenopus laevis (African clawed frog): acat1-b, Acetyl-CoA acetyltransferase B, mitochondrial (Q6GN02; physiological direction left-to-right and right-to-left; by sequence model); acat1-a, Acetyl-CoA acetyltransferase A, mitochondrial (Q6NU46; physiological direction left-to-right and right-to-left; by sequence model)
- Xenopus tropicalis (Western clawed frog) (Silurana tropicalis): acat1, Acetyl-CoA acetyltransferase, mitochondrial (Q5BKN8; physiological direction left-to-right and right-to-left; by sequence model)
- Yarrowia lipolytica (strain CLIB 122 / E 150) (Yeast) (Candida lipolytica): PAT1, Acetyl-CoA acetyltransferase (Q6L8K7)

Literature: PMID:17371050, PMID:7911016, PMID:10064897, PMID:25478839, PMID:9325339
